alpha-isomethylionone
Mus musculus, Comparative Toxicogenomics Database, MeSH C494862

Interactions in context:
- alpha-isomethylionone binds to and results in increased activity of NR1I2 protein (PMID 33049310)
- alpha-isomethylionone binds to and results in increased activity of PPARG protein (PMID 33049310)
